TCD1 (SGD:S000001045)
Organism: Saccharomyces cerevisiae S288C
Type: Gene Ontology causal activity model

Annotated activities:
- TCD1 acts in cyclic threonylcarbamoyladenosine biosynthetic process [mutant phenotype: PMID 23242255]
- TCD1 has tRNA threonylcarbamoyladenosine dehydratase activity [mutant phenotype: PMID 23242255]
Other statements:
- TCD1 (located in mitochondrial outer membrane) [high throughput direct assay: PMID 16407407]
- TCD1 (located in mitochondrion) [high throughput direct assay: PMID 16823961]